Organism: Phenylobacterium zucineum (strain HLK1)

Sub-pathway: glycine from L-serine
Step 1 of 1: Serine hydroxymethyltransferase, gene glyA (PHZ_c1675), UniProt B4RB35, EC 2.1.2.1
  (6R)-5,10-methylene-5,6,7,8-tetrahydrofolate + glycine + H2O = (6S)-5,6,7,8-tetrahydrofolate + L-serine [RHEA:15481]
  Cofactors: pyridoxal 5'-phosphate
  Location: Cytoplasm
  Function: Catalyzes the reversible interconversion of serine and glycine with tetrahydrofolate (THF) serving as the one-carbon carrier. This reaction serves as the major source of one-carbon groups required for the biosynthesis of purines, thymidylate, methionine, and other important biomolecules. Also exhibits THF-independent aldolase activity toward beta-hydroxyamino acids, producing glycine and aldehydes, via a retro-aldol mechanism.
  Evidence for the pathway: by sequence model

Pathway: glycine biosynthesis (amino-acid biosynthesis) in Phenylobacterium zucineum (strain HLK1).
